# CcpA regulon

Organism: Lactococcus lactis subsp. lactis Il1403
Source: CollecTF

Repressed targets (2):
- L176316: site TGATATCGCTTGCA at NC_002662.1:176237-176250, Luciferase reporter assay, Visual sequence inspection, PMID 21262549
- L177520: site TGACAACGAAGGCT at NC_002662.1:177264-177277, Luciferase reporter assay, Visual sequence inspection, PMID 21262549

Regulator gene: Q9CF33
